UMP biosynthesis via de novo pathway in Trichlorobacter lovleyi (strain ATCC BAA-1151 / DSM 17278 / SZ) (Geobacter lovleyi)

Class: Pyrimidine metabolism

Sub-pathway: (S)-dihydroorotate from bicarbonate
Step 2 of 3: Aspartate carbamoyltransferase catalytic subunit, gene pyrB (Glov_2085), UniProt B3E3I2, EC 2.1.3.2
  carbamoyl phosphate + L-aspartate = N-carbamoyl-L-aspartate + phosphate + H(+) [RHEA:20013]
  Function: Catalyzes the condensation of carbamoyl phosphate and aspartate to form carbamoyl aspartate and inorganic phosphate, the committed step in the de novo pyrimidine nucleotide biosynthesis pathway.
  Evidence for the pathway: by sequence model
Step 3 of 3: Dihydroorotase, gene pyrC (Glov_2084), UniProt B3E3I1, EC 3.5.2.3
  (S)-dihydroorotate + H2O = N-carbamoyl-L-aspartate + H(+) [RHEA:24296]
  Cofactors: Zn(2+)
  Evidence for the pathway: by sequence model

Sub-pathway: orotate from (S)-dihydroorotate (NAD(+) route)
Step 1 of 1: Dihydroorotate dehydrogenase B (NAD(+)), catalytic subunit, gene pyrD (Glov_2304), UniProt B3E4T4, EC 1.3.1.14
  (S)-dihydroorotate + NAD(+) = orotate + NADH + H(+) [RHEA:13513]
  Cofactors: FMN
  Location: Cytoplasm
  Function: Catalyzes the conversion of dihydroorotate to orotate with NAD(+) as electron acceptor.

Sub-pathway: UMP from orotate
Step 2 of 2: Orotidine 5'-phosphate decarboxylase, gene pyrF (Glov_1866), UniProt B3E1T2, EC 4.1.1.23
  orotidine 5'-phosphate + H(+) = UMP + CO2 [RHEA:11596]
  Function: Catalyzes the decarboxylation of orotidine 5'-monophosphate (OMP) to uridine 5'-monophosphate (UMP).
  Evidence for the pathway: by sequence model
